# O-acetylhomoserine (thiol)-lyase
KEGG ortholog K01740
Symbol: metY
EC: 2.5.1.49

[Reactions catalysed]
  O-Acetyl-L-homoserine + Methanethiol <=> L-Methionine + Acetate (R00651)
  O-Acetyl-L-homoserine + Hydrogen sulfide <=> L-Homocysteine + Acetate (R01287)
  O-Acetyl-L-homoserine + Thiosulfate + Thioredoxin + H+ <=> L-Homocysteine + Sulfite + Thioredoxin disulfide + Acetate (R02026)
  O-Acetyl-L-serine + Thiosulfate + Thioredoxin + H+ <=> L-Cysteine + Sulfite + Thioredoxin disulfide + Acetate (R04859)

[Pathways]
  Cysteine and methionine metabolism (map00270)
  Metabolic pathways (map01100)

[Functional classification]
  Enzymes > 2. Transferases > 2.5  Transferring alkyl or aryl groups, other than methyl groups > 2.5.1  Transferring alkyl or aryl groups, other than methyl groups (only sub-subclass identified to date) > 2.5.1.49  O-acetylhomoserine aminocarboxypropyltransferase

[Genes in model organisms]
  Mycobacterium tuberculosis H37Rv: metC
  Pseudomonas aeruginosa PAO1: metY

[Cross-references]
  COG: COG2873
  GO: 0003961

[References]
  Shimizu H et al. Cloning and overexpression of the oah1 gene encoding O-acetyl-L-homoserine sulfhydrylase of Thermus thermophilus HB8 and characterization of the gene product. Biochim Biophys Acta 1549:61-72 (2001) doi:10.1016/S0167-4838(01)00245-X
